Pathway figure: Functions of the Ac/N-end rule pathway
Paper: N-Terminal Acetylation-Targeted N-End Rule Proteolytic System: The Ac/N-End Rule Pathway. Kang-Eun Lee, et al. Mol Cells. 2016 Mar 31;39(3):169-178. PMC4794598, F3

Caption: Functions of the Ac/N-end rule pathway. (A) Control of protein quality and subunit stoichiometry. The Ac/N-end rule pathway targets misfolded proteins or unassembled subunit(s) of complex proteins with Ac/N-degrons. (B) Regulation of blood pressure via G-protein signaling. The Ac/N-end rule pathway degrades Nt-acetylated wild-type MQ-Rgs2. In contrast, the hypertension-related ML-Rgs2 with a Met-Ф degron is targeted by either the Ac/N-end rule pathway or the Arg/N-end rule pathway according to its Nt-acetylation status. Dual targeting of ML-Rgs2 by two branches of the N-end rule pathways dramatically decreases Rgs2 levels, and thereby increases blood pressure via augmented G-protein signaling and subsequent vasoconstriction. (C) Dysregulation of Nt-acetylation most likely affects protein stability, thus causing many cancers. (D) Control of pathogen immunity in plants. Plants contain two SNC1 (suppressors of nod-like protein receptor 1) variants with Met-Met-Asp (MMD) or Met-Asp (MD) N-termini owing to alternative translation. NatA Nt-acetylates MMD-SNC1 for degradation, whereas NatB Nt-acetylates MD-SNC1 for stabilization. Consequently, the steady-state levels of SNC1 are directly involved in plant immunity.
